Reactions recorded in HMDB (Homo sapiens)

8-[5-(5,7-dihydroxy-4-oxo-4H-chromen-2-yl)-2-hydroxyphenyl]-5,7-dihydroxy-2-phenyl-4H-chromen-4-one = 6-[2-(5,7-dihydroxy-4-oxo-2-phenyl-4H-chromen-8-yl)-4-(5,7-dihydroxy-4-oxo-4H-chromen-2-yl)phenoxy]-3,4,5-trihydroxyoxane-2-carboxylic acid
8-[5-(5,7-dihydroxy-4-oxo-4H-chromen-2-yl)-2-hydroxyphenyl]-5,7-dihydroxy-2-phenyl-4H-chromen-4-one = 6-({8-[5-(5,7-dihydroxy-4-oxo-4H-chromen-2-yl)-2-hydroxyphenyl]-5-hydroxy-4-oxo-2-phenyl-4H-chromen-7-yl}oxy)-3,4,5-trihydroxyoxane-2-carboxylic acid
8-[5-(5,7-dihydroxy-4-oxo-4H-chromen-2-yl)-2-hydroxyphenyl]-5,7-dihydroxy-2-phenyl-4H-chromen-4-one = 6-({8-[5-(5,7-dihydroxy-4-oxo-4H-chromen-2-yl)-2-hydroxyphenyl]-7-hydroxy-4-oxo-2-phenyl-4H-chromen-5-yl}oxy)-3,4,5-trihydroxyoxane-2-carboxylic acid
5,7-dihydroxy-8-[2-hydroxy-5-(5,6,7-trihydroxy-4-oxo-4H-chromen-2-yl)phenyl]-2-phenyl-4H-chromen-4-one = 6-({2-[3-(5,7-dihydroxy-4-oxo-2-phenyl-4H-chromen-8-yl)-4-hydroxyphenyl]-5,7-dihydroxy-4-oxo-4H-chromen-6-yl}oxy)-3,4,5-trihydroxyoxane-2-carboxylic acid
5,7-dihydroxy-8-[2-hydroxy-5-(5,6,7-trihydroxy-4-oxo-4H-chromen-2-yl)phenyl]-2-phenyl-4H-chromen-4-one = 6-({2-[3-(5,7-dihydroxy-4-oxo-2-phenyl-4H-chromen-8-yl)-4-hydroxyphenyl]-5,6-dihydroxy-4-oxo-4H-chromen-7-yl}oxy)-3,4,5-trihydroxyoxane-2-carboxylic acid
5,7-dihydroxy-8-[2-hydroxy-5-(5,6,7-trihydroxy-4-oxo-4H-chromen-2-yl)phenyl]-2-phenyl-4H-chromen-4-one = 6-({2-[3-(5,7-dihydroxy-4-oxo-2-phenyl-4H-chromen-8-yl)-4-hydroxyphenyl]-6,7-dihydroxy-4-oxo-4H-chromen-5-yl}oxy)-3,4,5-trihydroxyoxane-2-carboxylic acid
5,7-dihydroxy-8-[2-hydroxy-5-(5,6,7-trihydroxy-4-oxo-4H-chromen-2-yl)phenyl]-2-phenyl-4H-chromen-4-one = 6-[2-(5,7-dihydroxy-4-oxo-2-phenyl-4H-chromen-8-yl)-4-(5,6,7-trihydroxy-4-oxo-4H-chromen-2-yl)phenoxy]-3,4,5-trihydroxyoxane-2-carboxylic acid
5,7-dihydroxy-8-[2-hydroxy-5-(5,6,7-trihydroxy-4-oxo-4H-chromen-2-yl)phenyl]-2-phenyl-4H-chromen-4-one = 3,4,5-trihydroxy-6-({5-hydroxy-8-[2-hydroxy-5-(5,6,7-trihydroxy-4-oxo-4H-chromen-2-yl)phenyl]-4-oxo-2-phenyl-4H-chromen-7-yl}oxy)oxane-2-carboxylic acid
5,7-dihydroxy-8-[2-hydroxy-5-(5,6,7-trihydroxy-4-oxo-4H-chromen-2-yl)phenyl]-2-phenyl-4H-chromen-4-one = 3,4,5-trihydroxy-6-({7-hydroxy-8-[2-hydroxy-5-(5,6,7-trihydroxy-4-oxo-4H-chromen-2-yl)phenyl]-4-oxo-2-phenyl-4H-chromen-5-yl}oxy)oxane-2-carboxylic acid
8-[5-(5,7-dihydroxy-4-oxo-4H-chromen-2-yl)-2-hydroxyphenyl]-5,6,7-trihydroxy-2-phenyl-4H-chromen-4-one = 6-({8-[5-(5,7-dihydroxy-4-oxo-4H-chromen-2-yl)-2-hydroxyphenyl]-5,7-dihydroxy-4-oxo-2-phenyl-4H-chromen-6-yl}oxy)-3,4,5-trihydroxyoxane-2-carboxylic acid
8-[5-(5,7-dihydroxy-4-oxo-4H-chromen-2-yl)-2-hydroxyphenyl]-5,6,7-trihydroxy-2-phenyl-4H-chromen-4-one = 3,4,5-trihydroxy-6-({5-hydroxy-2-[4-hydroxy-3-(5,6,7-trihydroxy-4-oxo-2-phenyl-4H-chromen-8-yl)phenyl]-4-oxo-4H-chromen-7-yl}oxy)oxane-2-carboxylic acid
8-[5-(5,7-dihydroxy-4-oxo-4H-chromen-2-yl)-2-hydroxyphenyl]-5,6,7-trihydroxy-2-phenyl-4H-chromen-4-one = 3,4,5-trihydroxy-6-({7-hydroxy-2-[4-hydroxy-3-(5,6,7-trihydroxy-4-oxo-2-phenyl-4H-chromen-8-yl)phenyl]-4-oxo-4H-chromen-5-yl}oxy)oxane-2-carboxylic acid
8-[5-(5,7-dihydroxy-4-oxo-4H-chromen-2-yl)-2-hydroxyphenyl]-5,6,7-trihydroxy-2-phenyl-4H-chromen-4-one = 6-[4-(5,7-dihydroxy-4-oxo-4H-chromen-2-yl)-2-(5,6,7-trihydroxy-4-oxo-2-phenyl-4H-chromen-8-yl)phenoxy]-3,4,5-trihydroxyoxane-2-carboxylic acid
8-[5-(5,7-dihydroxy-4-oxo-4H-chromen-2-yl)-2-hydroxyphenyl]-5,6,7-trihydroxy-2-phenyl-4H-chromen-4-one = 6-({8-[5-(5,7-dihydroxy-4-oxo-4H-chromen-2-yl)-2-hydroxyphenyl]-5,6-dihydroxy-4-oxo-2-phenyl-4H-chromen-7-yl}oxy)-3,4,5-trihydroxyoxane-2-carboxylic acid
8-[5-(5,7-dihydroxy-4-oxo-4H-chromen-2-yl)-2-hydroxyphenyl]-5,6,7-trihydroxy-2-phenyl-4H-chromen-4-one = 6-({8-[5-(5,7-dihydroxy-4-oxo-4H-chromen-2-yl)-2-hydroxyphenyl]-6,7-dihydroxy-4-oxo-2-phenyl-4H-chromen-5-yl}oxy)-3,4,5-trihydroxyoxane-2-carboxylic acid
8-[5-(5,7-dihydroxy-4-oxo-4H-chromen-2-yl)-2,3-dihydroxyphenyl]-5,7-dihydroxy-2-phenyl-4H-chromen-4-one = 6-[3-(5,7-dihydroxy-4-oxo-2-phenyl-4H-chromen-8-yl)-5-(5,7-dihydroxy-4-oxo-4H-chromen-2-yl)-2-hydroxyphenoxy]-3,4,5-trihydroxyoxane-2-carboxylic acid
8-[5-(5,7-dihydroxy-4-oxo-4H-chromen-2-yl)-2,3-dihydroxyphenyl]-5,7-dihydroxy-2-phenyl-4H-chromen-4-one = 6-({2-[3-(5,7-dihydroxy-4-oxo-2-phenyl-4H-chromen-8-yl)-4,5-dihydroxyphenyl]-5-hydroxy-4-oxo-4H-chromen-7-yl}oxy)-3,4,5-trihydroxyoxane-2-carboxylic acid
8-[5-(5,7-dihydroxy-4-oxo-4H-chromen-2-yl)-2,3-dihydroxyphenyl]-5,7-dihydroxy-2-phenyl-4H-chromen-4-one = 6-({2-[3-(5,7-dihydroxy-4-oxo-2-phenyl-4H-chromen-8-yl)-4,5-dihydroxyphenyl]-7-hydroxy-4-oxo-4H-chromen-5-yl}oxy)-3,4,5-trihydroxyoxane-2-carboxylic acid
8-[5-(5,7-dihydroxy-4-oxo-4H-chromen-2-yl)-2,3-dihydroxyphenyl]-5,7-dihydroxy-2-phenyl-4H-chromen-4-one = 6-[2-(5,7-dihydroxy-4-oxo-2-phenyl-4H-chromen-8-yl)-4-(5,7-dihydroxy-4-oxo-4H-chromen-2-yl)-6-hydroxyphenoxy]-3,4,5-trihydroxyoxane-2-carboxylic acid
8-[5-(5,7-dihydroxy-4-oxo-4H-chromen-2-yl)-2,3-dihydroxyphenyl]-5,7-dihydroxy-2-phenyl-4H-chromen-4-one = 6-({8-[5-(5,7-dihydroxy-4-oxo-4H-chromen-2-yl)-2,3-dihydroxyphenyl]-5-hydroxy-4-oxo-2-phenyl-4H-chromen-7-yl}oxy)-3,4,5-trihydroxyoxane-2-carboxylic acid
8-[5-(5,7-dihydroxy-4-oxo-4H-chromen-2-yl)-2,3-dihydroxyphenyl]-5,7-dihydroxy-2-phenyl-4H-chromen-4-one = 6-({8-[5-(5,7-dihydroxy-4-oxo-4H-chromen-2-yl)-2,3-dihydroxyphenyl]-7-hydroxy-4-oxo-2-phenyl-4H-chromen-5-yl}oxy)-3,4,5-trihydroxyoxane-2-carboxylic acid
8-[5-(5,7-dihydroxy-4-oxo-4H-chromen-2-yl)-2-hydroxyphenyl]-5,7-dihydroxy-2-(3-hydroxyphenyl)-4H-chromen-4-one = 6-(3-{8-[5-(5,7-dihydroxy-4-oxo-4H-chromen-2-yl)-2-hydroxyphenyl]-5,7-dihydroxy-4-oxo-4H-chromen-2-yl}phenoxy)-3,4,5-trihydroxyoxane-2-carboxylic acid
8-[5-(5,7-dihydroxy-4-oxo-4H-chromen-2-yl)-2-hydroxyphenyl]-5,7-dihydroxy-2-(3-hydroxyphenyl)-4H-chromen-4-one = 6-[(2-{3-[5,7-dihydroxy-2-(3-hydroxyphenyl)-4-oxo-4H-chromen-8-yl]-4-hydroxyphenyl}-5-hydroxy-4-oxo-4H-chromen-7-yl)oxy]-3,4,5-trihydroxyoxane-2-carboxylic acid
8-[5-(5,7-dihydroxy-4-oxo-4H-chromen-2-yl)-2-hydroxyphenyl]-5,7-dihydroxy-2-(3-hydroxyphenyl)-4H-chromen-4-one = 6-[(2-{3-[5,7-dihydroxy-2-(3-hydroxyphenyl)-4-oxo-4H-chromen-8-yl]-4-hydroxyphenyl}-7-hydroxy-4-oxo-4H-chromen-5-yl)oxy]-3,4,5-trihydroxyoxane-2-carboxylic acid
8-[5-(5,7-dihydroxy-4-oxo-4H-chromen-2-yl)-2-hydroxyphenyl]-5,7-dihydroxy-2-(3-hydroxyphenyl)-4H-chromen-4-one = 6-{2-[5,7-dihydroxy-2-(3-hydroxyphenyl)-4-oxo-4H-chromen-8-yl]-4-(5,7-dihydroxy-4-oxo-4H-chromen-2-yl)phenoxy}-3,4,5-trihydroxyoxane-2-carboxylic acid
8-[5-(5,7-dihydroxy-4-oxo-4H-chromen-2-yl)-2-hydroxyphenyl]-5,7-dihydroxy-2-(3-hydroxyphenyl)-4H-chromen-4-one = 6-({8-[5-(5,7-dihydroxy-4-oxo-4H-chromen-2-yl)-2-hydroxyphenyl]-5-hydroxy-2-(3-hydroxyphenyl)-4-oxo-4H-chromen-7-yl}oxy)-3,4,5-trihydroxyoxane-2-carboxylic acid
8-[5-(5,7-dihydroxy-4-oxo-4H-chromen-2-yl)-2-hydroxyphenyl]-5,7-dihydroxy-2-(3-hydroxyphenyl)-4H-chromen-4-one = 6-({8-[5-(5,7-dihydroxy-4-oxo-4H-chromen-2-yl)-2-hydroxyphenyl]-7-hydroxy-2-(3-hydroxyphenyl)-4-oxo-4H-chromen-5-yl}oxy)-3,4,5-trihydroxyoxane-2-carboxylic acid
8-[5-(5,7-dihydroxy-4-oxo-4H-chromen-2-yl)-2-hydroxyphenyl]-5,7-dihydroxy-2-(3-hydroxyphenyl)-4H-chromen-4-one = (3-{8-[5-(5,7-dihydroxy-4-oxo-4H-chromen-2-yl)-2-hydroxyphenyl]-5,7-dihydroxy-4-oxo-4H-chromen-2-yl}phenyl)oxidanesulfonic acid
8-[5-(5,7-dihydroxy-4-oxo-4H-chromen-2-yl)-2-methoxyphenyl]-5,6,7-trihydroxy-2-(4-hydroxyphenyl)-4H-chromen-4-one = 6-({8-[5-(5,7-dihydroxy-4-oxo-4H-chromen-2-yl)-2-methoxyphenyl]-5,7-dihydroxy-2-(4-hydroxyphenyl)-4-oxo-4H-chromen-6-yl}oxy)-3,4,5-trihydroxyoxane-2-carboxylic acid
8-[5-(5,7-dihydroxy-4-oxo-4H-chromen-2-yl)-2-methoxyphenyl]-5,6,7-trihydroxy-2-(4-hydroxyphenyl)-4H-chromen-4-one = 6-(4-{8-[5-(5,7-dihydroxy-4-oxo-4H-chromen-2-yl)-2-methoxyphenyl]-5,6,7-trihydroxy-4-oxo-4H-chromen-2-yl}phenoxy)-3,4,5-trihydroxyoxane-2-carboxylic acid
8-[5-(5,7-dihydroxy-4-oxo-4H-chromen-2-yl)-2-methoxyphenyl]-5,6,7-trihydroxy-2-(4-hydroxyphenyl)-4H-chromen-4-one = 6-({8-[5-(5,7-dihydroxy-4-oxo-4H-chromen-2-yl)-2-methoxyphenyl]-5,6-dihydroxy-2-(4-hydroxyphenyl)-4-oxo-4H-chromen-7-yl}oxy)-3,4,5-trihydroxyoxane-2-carboxylic acid
8-[5-(5,7-dihydroxy-4-oxo-4H-chromen-2-yl)-2-methoxyphenyl]-5,6,7-trihydroxy-2-(4-hydroxyphenyl)-4H-chromen-4-one = 6-({8-[5-(5,7-dihydroxy-4-oxo-4H-chromen-2-yl)-2-methoxyphenyl]-6,7-dihydroxy-2-(4-hydroxyphenyl)-4-oxo-4H-chromen-5-yl}oxy)-3,4,5-trihydroxyoxane-2-carboxylic acid
8-[5-(5,7-dihydroxy-4-oxo-4H-chromen-2-yl)-2-methoxyphenyl]-5,6,7-trihydroxy-2-(4-hydroxyphenyl)-4H-chromen-4-one = 3,4,5-trihydroxy-6-[(5-hydroxy-2-{4-methoxy-3-[5,6,7-trihydroxy-2-(4-hydroxyphenyl)-4-oxo-4H-chromen-8-yl]phenyl}-4-oxo-4H-chromen-7-yl)oxy]oxane-2-carboxylic acid
8-[5-(5,7-dihydroxy-4-oxo-4H-chromen-2-yl)-2-methoxyphenyl]-5,6,7-trihydroxy-2-(4-hydroxyphenyl)-4H-chromen-4-one = 3,4,5-trihydroxy-6-[(7-hydroxy-2-{4-methoxy-3-[5,6,7-trihydroxy-2-(4-hydroxyphenyl)-4-oxo-4H-chromen-8-yl]phenyl}-4-oxo-4H-chromen-5-yl)oxy]oxane-2-carboxylic acid
5,7-dihydroxy-2-(4-hydroxyphenyl)-8-[2-methoxy-5-(5,6,7-trihydroxy-4-oxo-4H-chromen-2-yl)phenyl]-4H-chromen-4-one = 6-[(2-{3-[5,7-dihydroxy-2-(4-hydroxyphenyl)-4-oxo-4H-chromen-8-yl]-4-methoxyphenyl}-5,7-dihydroxy-4-oxo-4H-chromen-6-yl)oxy]-3,4,5-trihydroxyoxane-2-carboxylic acid
5,7-dihydroxy-2-(4-hydroxyphenyl)-8-[2-methoxy-5-(5,6,7-trihydroxy-4-oxo-4H-chromen-2-yl)phenyl]-4H-chromen-4-one = 6-(4-{5,7-dihydroxy-8-[2-methoxy-5-(5,6,7-trihydroxy-4-oxo-4H-chromen-2-yl)phenyl]-4-oxo-4H-chromen-2-yl}phenoxy)-3,4,5-trihydroxyoxane-2-carboxylic acid
5,7-dihydroxy-2-(4-hydroxyphenyl)-8-[2-methoxy-5-(5,6,7-trihydroxy-4-oxo-4H-chromen-2-yl)phenyl]-4H-chromen-4-one = 3,4,5-trihydroxy-6-{[5-hydroxy-2-(4-hydroxyphenyl)-8-[2-methoxy-5-(5,6,7-trihydroxy-4-oxo-4H-chromen-2-yl)phenyl]-4-oxo-4H-chromen-7-yl]oxy}oxane-2-carboxylic acid
5,7-dihydroxy-2-(4-hydroxyphenyl)-8-[2-methoxy-5-(5,6,7-trihydroxy-4-oxo-4H-chromen-2-yl)phenyl]-4H-chromen-4-one = 3,4,5-trihydroxy-6-{[7-hydroxy-2-(4-hydroxyphenyl)-8-[2-methoxy-5-(5,6,7-trihydroxy-4-oxo-4H-chromen-2-yl)phenyl]-4-oxo-4H-chromen-5-yl]oxy}oxane-2-carboxylic acid
5,7-dihydroxy-2-(4-hydroxyphenyl)-8-[2-methoxy-5-(5,6,7-trihydroxy-4-oxo-4H-chromen-2-yl)phenyl]-4H-chromen-4-one = 6-[(2-{3-[5,7-dihydroxy-2-(4-hydroxyphenyl)-4-oxo-4H-chromen-8-yl]-4-methoxyphenyl}-5,6-dihydroxy-4-oxo-4H-chromen-7-yl)oxy]-3,4,5-trihydroxyoxane-2-carboxylic acid
5,7-dihydroxy-2-(4-hydroxyphenyl)-8-[2-methoxy-5-(5,6,7-trihydroxy-4-oxo-4H-chromen-2-yl)phenyl]-4H-chromen-4-one = 6-[(2-{3-[5,7-dihydroxy-2-(4-hydroxyphenyl)-4-oxo-4H-chromen-8-yl]-4-methoxyphenyl}-6,7-dihydroxy-4-oxo-4H-chromen-5-yl)oxy]-3,4,5-trihydroxyoxane-2-carboxylic acid
8-[5-(5,7-dihydroxy-4-oxo-4H-chromen-2-yl)-2-methoxyphenyl]-2-(3,4-dihydroxyphenyl)-5,7-dihydroxy-4H-chromen-4-one = 6-(5-{8-[5-(5,7-dihydroxy-4-oxo-4H-chromen-2-yl)-2-methoxyphenyl]-5,7-dihydroxy-4-oxo-4H-chromen-2-yl}-2-hydroxyphenoxy)-3,4,5-trihydroxyoxane-2-carboxylic acid
8-[5-(5,7-dihydroxy-4-oxo-4H-chromen-2-yl)-2-methoxyphenyl]-2-(3,4-dihydroxyphenyl)-5,7-dihydroxy-4H-chromen-4-one = 6-(4-{8-[5-(5,7-dihydroxy-4-oxo-4H-chromen-2-yl)-2-methoxyphenyl]-5,7-dihydroxy-4-oxo-4H-chromen-2-yl}-2-hydroxyphenoxy)-3,4,5-trihydroxyoxane-2-carboxylic acid
8-[5-(5,7-dihydroxy-4-oxo-4H-chromen-2-yl)-2-methoxyphenyl]-2-(3,4-dihydroxyphenyl)-5,7-dihydroxy-4H-chromen-4-one = 6-({8-[5-(5,7-dihydroxy-4-oxo-4H-chromen-2-yl)-2-methoxyphenyl]-2-(3,4-dihydroxyphenyl)-5-hydroxy-4-oxo-4H-chromen-7-yl}oxy)-3,4,5-trihydroxyoxane-2-carboxylic acid
8-[5-(5,7-dihydroxy-4-oxo-4H-chromen-2-yl)-2-methoxyphenyl]-2-(3,4-dihydroxyphenyl)-5,7-dihydroxy-4H-chromen-4-one = 6-({8-[5-(5,7-dihydroxy-4-oxo-4H-chromen-2-yl)-2-methoxyphenyl]-2-(3,4-dihydroxyphenyl)-7-hydroxy-4-oxo-4H-chromen-5-yl}oxy)-3,4,5-trihydroxyoxane-2-carboxylic acid
8-[5-(5,7-dihydroxy-4-oxo-4H-chromen-2-yl)-2-methoxyphenyl]-2-(3,4-dihydroxyphenyl)-5,7-dihydroxy-4H-chromen-4-one = 6-[(2-{3-[2-(3,4-dihydroxyphenyl)-5,7-dihydroxy-4-oxo-4H-chromen-8-yl]-4-methoxyphenyl}-5-hydroxy-4-oxo-4H-chromen-7-yl)oxy]-3,4,5-trihydroxyoxane-2-carboxylic acid
8-[5-(5,7-dihydroxy-4-oxo-4H-chromen-2-yl)-2-methoxyphenyl]-2-(3,4-dihydroxyphenyl)-5,7-dihydroxy-4H-chromen-4-one = 6-[(2-{3-[2-(3,4-dihydroxyphenyl)-5,7-dihydroxy-4-oxo-4H-chromen-8-yl]-4-methoxyphenyl}-7-hydroxy-4-oxo-4H-chromen-5-yl)oxy]-3,4,5-trihydroxyoxane-2-carboxylic acid
8-[5-(5,7-dihydroxy-4-oxo-4H-chromen-2-yl)-2-methoxyphenyl]-2-(3,4-dihydroxyphenyl)-5,7-dihydroxy-4H-chromen-4-one = (5-{8-[5-(5,7-dihydroxy-4-oxo-4H-chromen-2-yl)-2-methoxyphenyl]-5,7-dihydroxy-4-oxo-4H-chromen-2-yl}-2-hydroxyphenyl)oxidanesulfonic acid
8-[5-(5,7-dihydroxy-4-oxo-4H-chromen-2-yl)-2-methoxyphenyl]-2-(3,4-dihydroxyphenyl)-5,7-dihydroxy-4H-chromen-4-one = 8-[5-(5,7-dihydroxy-4-oxo-4H-chromen-2-yl)-2-methoxyphenyl]-5,7-dihydroxy-2-(4-hydroxy-3-methoxyphenyl)-4H-chromen-4-one
8-[5-(5,7-dihydroxy-4-oxo-4H-chromen-2-yl)-2-methoxyphenyl]-5,7-dihydroxy-2-phenyl-4H-chromen-4-one = 6-({8-[5-(5,7-dihydroxy-4-oxo-4H-chromen-2-yl)-2-methoxyphenyl]-5-hydroxy-4-oxo-2-phenyl-4H-chromen-7-yl}oxy)-3,4,5-trihydroxyoxane-2-carboxylic acid
8-[5-(5,7-dihydroxy-4-oxo-4H-chromen-2-yl)-2-methoxyphenyl]-5,7-dihydroxy-2-phenyl-4H-chromen-4-one = 6-({8-[5-(5,7-dihydroxy-4-oxo-4H-chromen-2-yl)-2-methoxyphenyl]-7-hydroxy-4-oxo-2-phenyl-4H-chromen-5-yl}oxy)-3,4,5-trihydroxyoxane-2-carboxylic acid
8-[5-(5,7-dihydroxy-4-oxo-4H-chromen-2-yl)-2-methoxyphenyl]-5,7-dihydroxy-2-phenyl-4H-chromen-4-one = 6-({2-[3-(5,7-dihydroxy-4-oxo-2-phenyl-4H-chromen-8-yl)-4-methoxyphenyl]-5-hydroxy-4-oxo-4H-chromen-7-yl}oxy)-3,4,5-trihydroxyoxane-2-carboxylic acid
8-[5-(5,7-dihydroxy-4-oxo-4H-chromen-2-yl)-2-methoxyphenyl]-5,7-dihydroxy-2-phenyl-4H-chromen-4-one = 6-({2-[3-(5,7-dihydroxy-4-oxo-2-phenyl-4H-chromen-8-yl)-4-methoxyphenyl]-7-hydroxy-4-oxo-4H-chromen-5-yl}oxy)-3,4,5-trihydroxyoxane-2-carboxylic acid
8-[5-(5,7-dihydroxy-4-oxo-4H-chromen-2-yl)-2-methoxyphenyl]-5,6,7-trihydroxy-2-phenyl-4H-chromen-4-one = 6-({8-[5-(5,7-dihydroxy-4-oxo-4H-chromen-2-yl)-2-methoxyphenyl]-5,7-dihydroxy-4-oxo-2-phenyl-4H-chromen-6-yl}oxy)-3,4,5-trihydroxyoxane-2-carboxylic acid
8-[5-(5,7-dihydroxy-4-oxo-4H-chromen-2-yl)-2-methoxyphenyl]-5,6,7-trihydroxy-2-phenyl-4H-chromen-4-one = 6-({8-[5-(5,7-dihydroxy-4-oxo-4H-chromen-2-yl)-2-methoxyphenyl]-5,6-dihydroxy-4-oxo-2-phenyl-4H-chromen-7-yl}oxy)-3,4,5-trihydroxyoxane-2-carboxylic acid
8-[5-(5,7-dihydroxy-4-oxo-4H-chromen-2-yl)-2-methoxyphenyl]-5,6,7-trihydroxy-2-phenyl-4H-chromen-4-one = 6-({8-[5-(5,7-dihydroxy-4-oxo-4H-chromen-2-yl)-2-methoxyphenyl]-6,7-dihydroxy-4-oxo-2-phenyl-4H-chromen-5-yl}oxy)-3,4,5-trihydroxyoxane-2-carboxylic acid
8-[5-(5,7-dihydroxy-4-oxo-4H-chromen-2-yl)-2-methoxyphenyl]-5,6,7-trihydroxy-2-phenyl-4H-chromen-4-one = 3,4,5-trihydroxy-6-({5-hydroxy-2-[4-methoxy-3-(5,6,7-trihydroxy-4-oxo-2-phenyl-4H-chromen-8-yl)phenyl]-4-oxo-4H-chromen-7-yl}oxy)oxane-2-carboxylic acid
8-[5-(5,7-dihydroxy-4-oxo-4H-chromen-2-yl)-2-methoxyphenyl]-5,6,7-trihydroxy-2-phenyl-4H-chromen-4-one = 3,4,5-trihydroxy-6-({7-hydroxy-2-[4-methoxy-3-(5,6,7-trihydroxy-4-oxo-2-phenyl-4H-chromen-8-yl)phenyl]-4-oxo-4H-chromen-5-yl}oxy)oxane-2-carboxylic acid
5,7-dihydroxy-8-[2-methoxy-5-(5,6,7-trihydroxy-4-oxo-4H-chromen-2-yl)phenyl]-2-phenyl-4H-chromen-4-one = 6-({2-[3-(5,7-dihydroxy-4-oxo-2-phenyl-4H-chromen-8-yl)-4-methoxyphenyl]-5,7-dihydroxy-4-oxo-4H-chromen-6-yl}oxy)-3,4,5-trihydroxyoxane-2-carboxylic acid
5,7-dihydroxy-8-[2-methoxy-5-(5,6,7-trihydroxy-4-oxo-4H-chromen-2-yl)phenyl]-2-phenyl-4H-chromen-4-one = 3,4,5-trihydroxy-6-({5-hydroxy-8-[2-methoxy-5-(5,6,7-trihydroxy-4-oxo-4H-chromen-2-yl)phenyl]-4-oxo-2-phenyl-4H-chromen-7-yl}oxy)oxane-2-carboxylic acid
5,7-dihydroxy-8-[2-methoxy-5-(5,6,7-trihydroxy-4-oxo-4H-chromen-2-yl)phenyl]-2-phenyl-4H-chromen-4-one = 3,4,5-trihydroxy-6-({7-hydroxy-8-[2-methoxy-5-(5,6,7-trihydroxy-4-oxo-4H-chromen-2-yl)phenyl]-4-oxo-2-phenyl-4H-chromen-5-yl}oxy)oxane-2-carboxylic acid